MNXR116334: RXN-10119.c

Reaction: 3-chloro-5-fluorocatechol (MNXM14531) + O2 (MNXM735438) = 2 H(+) (MNXM1) + 2-chloro-4-fluoromuconate (MNXM9800)
Mass and charge balanced.
EC numbers: 1.13.11.M6

The same reaction in each source database:
- MetaCyc RXN-10119: 3-chloro-5-fluorocatechol + dioxygen => 2-chloro-4-fluoromuconate + 2 H+
- ModelSEED rxn20868 (RXN-10119.c): O2 + 3-chloro-5-fluorocatechol = 2 H+ + 2-chloro-4-fluoromuconate
